Candidate Homo sapiens genes, from OCR of the figure and alias matching: PRDX5, PRX

Caption: Basic metabolic pathway for production of alkanes and the refined metabolic pathway with auxiliary systems to enhance alkane production from exogenous LCFA used in this report. Enzymes and proteins associated with alkane production, formic acid elimination, and ROS detoxification are shown in green, blue, and red, respectively. Auxiliary systems added include formate dehydrogenase to eliminate the formic acid by-product in the main pathway and an ROS-detoxifying system to eliminate H2O2 in the side pathway. Abbreviation used are: CoA, coenzyme A; Fdred, reduced ferredoxin; Fdox, oxidized ferredoxin; XaFDH, Xanthobacter formate dehydrogenase; TrxAox, oxidized thioredoxin; TrxAred, reduced thioredoxin; Prx, peroxiredoxin; TrxB, thioredoxin reductase.
Paper: Addition of formate dehydrogenase increases the production of renewable alkane from an engineered metabolic pathway. Juthamas Jaroensuk, et al. J Biol Chem. 2019 Jul 26;294(30):11536-11548. PMC6663878, F2
Pathway figure: Basic metabolic pathway for production of alkanes and the refined metabolic pathway with auxiliary systems to enhance alkane production from exogenous LCFA used in this report
